Regulon: YczG regulon
Organism: Bacillus licheniformis DSM 13
Source: RegPrecise 3
Regulator type: Transcription factor
Regulation mode: repressor
Size: 3 genes in 2 operons
Method: comparative genomics reconstruction; positions are relative to the first gene's start codon
Biological process: Utilization of aromatic compounds
Regulator family: ArsR
Regulator locus tag: BLi00472
Regulog: YczG - Bacillales

Regulated operons:
- ycnE-nfrA2. Site: GTTCGAAGATTTTCGAAC at -86 (score 6.6). Genes: ycnE (BLi00471): Putative monooxygenase; nfrA2 (BLi00470): NAD(P)H-dependent nitro/flavin reductase.
- yczG. Site: GTTCGAAAATCTTCGAAC at -109 (score 6.6). Genes: yczG (BLi00472): Transcriptional regulator, ArsR family.
